PRKAR2A: innate immunity interactions
Curated in InnateDB. Organism: Homo sapiens.

SUZ12 physically associates with PRKAR2A (physical association). anti bait coimmunoprecipitation, epithelial cell, prostate gland, PMID 24457600